RACK1 (guanine nucleotide binding protein (G protein), beta polypeptide 2-like 1)
Signalling relations curated in SPIKE. Organism: Homo sapiens.

- Upstream: ABL1 activates (+) RACK1 by phosphorylation [Colicelli 2010, PMID 20841568] [ 0, PMID 19423701]
- Interacts with: ACTB (Y2H) [PMID 17145710]; SRC (IP) [PMID 16189514]; DDX19B (IP) [PMID 16169070]; STAT1 (IP) [PMID 16189514]; GRAP2 (IP) [PMID 16189514]; AR (IP) [PMID 16713569]; BCL2L11 (IP) [PMID 18420585]; GOLM1 (IP) [PMID 16169070]; SLC25A6 (Y2H) [PMID 16169070, 17145710]; CCNA1 (IP) [PMID 15159402, 16189514]; FYN (IP) [PMID 16713569]; CFTR (Y2H) [PMID 17145710]; PDE4D (IP) [PMID 16189514]; TSC22D4 (IP) [PMID 16189514, 16713569]; TUBB2A (IP) [PMID 16189514]; TYK2 (IP) [PMID 16189514]; TP73 (IP) [PMID 12761493]; TNFRSF1A (IP) [PMID 16189514]; SLC27A6 (IP) [PMID 16169070]; GNB1 (IP) [PMID 16189514]; PRKCB (IP) [PMID 16189514]; LRP12 (Y2H) [PMID 17145710]; VCL (IP) [PMID 16189514]; ST7 (Y2H) [PMID 12809483]; DLC1 (IP) [PMID 18420585]
- Interacts with: CDKN1A (IP) [PMID 16169070]; IKBKG (Y2H) [PMID 14743216, 17145710]; COPS5 (Y2H) [PMID 18624398]; EIF6 (IP) [PMID 14654845, 16189514]; CSF2RB [PMID 10490850]; RASA1 (IP) [PMID 16189514]; RB1 (IP) [PMID 16189514]; IL2RB (IP) [PMID 16189514]; PTN (IP) [PMID 16169070, 16713569]; IFNAR2 (IP) [PMID 11046044, 16189514]; IFNAR1 (IP) [PMID 16189514]; ITGB2 (IP) [PMID 16189514]; ITGB1 (IP) [PMID 16189514]; ITGB5 (IP) [PMID 16189514]